Curated chemical-gene interactions, Comparative Toxicogenomics Database
Organism: organism not stated

The compound results in decreased activity of protein:
- MMP2, MMP9 (PMID 16178123)

Compound: Ro 28-2653 (MeSH C453902)
